NAD salvage pathway I (PNC VI cycle)

Organisms with evidence: Escherichia coli K-12 substr. MG1655, Saccharomyces cerevisiae, Salmonella enterica enterica serovar Typhimurium
Source: MetaCyc

Identifier: PYRIDNUCSAL-PWY
Synonyms: pyridine nucleotide cycling; nicotinamide adenine dinucleotide salvage
Pathway class: NAD Biosynthesis
Expected taxonomic range: Bacteria
References: PMID 11884393, 220211, 6445894, 7021549, 12648681, 14724176, 12062417, 2841298

Summary:
General Background

Nicotinamide adenine dinucleotide (NAD) and its phosphorylated derivative, nicotinamide adenine dinucleotide phosphate (NADP) are two of the most important coenzymes in redox reactions in the cell. Generally, NAD is involved in catabolic reactions, while NADP is involved in anabolic reactions. Because of the positive charge on the nitrogen atom in the nicotinamide ring, the oxidized forms of these compounds are often depicted as NAD+ and NADP+, respectively.

Most oxidation reactions in cells are accomplished by the removal of hydrogen atoms. In reactions where NAD or NADP participate, two hydrogen atoms are typically removed from the substrate. During the reduction of NAD+ (or NADP+) the molecule acquires two electrons and one proton, while the second proton is released into the medium. Thus a typical reaction involving NAD is in the form:

NAD+ + 2H -> NADH + H+

Additional roles for NAD in the cell have been suggested, including involvement in transcriptional regulation, longevity, and age-associated diseases. In yeast, it has been shown that NAD affects longevity and transcriptional silencing through the regulation of the Sir2p family of NAD-dependent deacetylases [PMID 12648681, 14724176].

NAD is synthesised via two major pathways in both prokaryotic and eukaryotic systems; the de novo pathway, and the salvage pathway. In the prokaryotic de novo pathway, the nicotinate moiety of NAD is synthesized from aspartate (see NAD biosynthesis I (from aspartate), while in eukaryotes the de novo pathway starts with tryptophan ( NAD biosynthesis II (from tryptophan)).

About This Pathway

Even though NAD molecules are not consumed during oxidation reactions, they have a relatively short half-life. For example, in Escherichia coli the NAD+ half-life is 90 minutes. Once enzymatically degraded, the pyrimidine moiety of the molecule can be recouped via the NAD salvage cycles. This pathway is used for two purposes: it recycles the internally degraded NAD products nicotinamide D-ribonucleotide (also known as nicotinamide mononucleotide, or NMN) and nicotinamide, and it is used for the assimilation of exogenous NAD+.

Since the NAD+ molecule is highly polar, it has to be hydrolyzed before it can be transported across the cytoplasmic membrane for final uptake. It does seem to be able to penetrate the external membrane, though, as the enzymes that break it down are found in the periplasm [PMID 2841298]. NAD+ is first hydrolyzed by NAD pyrophosphatase into NMN, which can be hydrolyzed further to nicotinamide by NMN nucleosidase. Both enzymes are periplasmic. Both NMN and nicotinamide can be transported across the inner membrane into the cytoplasm. Once there, nicotinamide is converted via nicotinate to nicotinate nucleotide, at which point the pathway merges with the de novo biosynthesis pathway, and continues to NAD via deamido-NAD.

There are several flavors of the salvage pathway found in different organisms, and even within the same organism. The one described above contains 6 reaction steps, and is often referred to as the PNC VI pathway, for Pyridine Nucleotide Cycling. However, there are also a four-step cycle and a five-step cycle, termed PNC IV and V, respectively [PMID 220211, 6445894]. In the PNC IV cycle, the enzyme NMN amidohydrolase (also called NMN deamidase) converts NMN (which can be transported across the inner membrane in Enterobacteria) directly to nicotinate nucleotide, bypassing the enzymes nicotinamidase (PncA) and nicotine phosphoribosyl transferase (PncB), which are members of the PNC VI cycle. PNC IV is the major intracellular recycling pathway in Escherichia coli [PMID 7021549], while PNC VI is the major cycle of Salmonella enterica enterica serovar Typhimurium [PMID 6445894] and yeast [PMID 12062417, 11884393].

Reactions in order:
1. ammonium + ATP + nicotinate adenine dinucleotide => H+ + AMP + diphosphate + NAD+ (EC 6.3.1.5; NAD-SYNTH-NH3-RXN)
   enzyme: NAD+ synthetase, NH3-dependent [Escherichia coli], encoded by nadE (b1740); cofactors: Mg2+; inhibited by psicofuranine, AMP, ADP, 3'-deoxyadenosine, decoyinine, adenosine; located in cytosol
   follows step 7
2. ATP + nicotinate adenine dinucleotide + L-glutamine + H2O => H+ + L-glutamate + AMP + diphosphate + NAD+ (EC 6.3.5.1; NAD-SYNTH-GLN-RXN)
   enzyme: glutamine-dependent NAD(+) synthetase [Homo sapiens], encoded by NADSYN1 (Q6IA69)
   enzyme: NAD+ synthetase, glutamine dependent [Escherichia coli], encoded by nadE (b1740); located in cytosol
   enzyme: NAD synthetase (glutamine dependent), gene not recorded
   enzyme: glutamine-dependent NAD synthase, gene not recorded
   enzyme: glutamine-dependent NAD(+) synthetase [Saccharomyces cerevisiae], encoded by QNS1
   follows step 7
3. NAD+ + H2O => AMP + β-nicotinamide D-ribonucleotide + 2 H+ (EC 3.6.1.22; NADPYROPHOSPHAT-RXN)
   enzyme: NAD pyrophosphatase [Haemophilus influenzae], encoded by nadN (HI_0206); inhibited by ADP, AMP; located in periplasm (sensu Gram-negative Bacteria)
   enzyme: NAD pyrophosphatase, gene not recorded
   enzyme: NADH pyrophosphatase, gene not recorded (protein NADH pyrophosphatase 1)
   enzyme: NAD pyrophosphatase [Saccharomyces cerevisiae], encoded by NPY1
   enzyme: NAD pyrophosphatase [Salmonella enterica], encoded by pnuE; located in periplasm (sensu Gram-negative Bacteria)
   follows step 1
4. β-nicotinamide D-ribonucleotide + H2O => D-ribofuranose 5-phosphate + nicotinamide + H+ (EC 3.2.2.14, 3.2.2.6; NMNNUCLEOSID-RXN)
   enzyme: NMN nucleosidase, gene not recorded
5. nicotinamide + H2O => ammonium + nicotinate (EC 3.5.1.19; NICOTINAMID-RXN)
   enzyme: nicotinamidase, gene not recorded
   enzyme: nicotinamide amidase [Pseudomonas chlororaphis], encoded by amdA (P27765)
   enzyme: nicotinamidase [Escherichia coli], encoded by pncA (b1768); inhibited by NAD+ (competitive); located in cytosol
   enzyme: nicotinamidase [Saccharomyces cerevisiae], encoded by PNC1 (YGL037C); inhibited by ADP (noncompetitive), β-nicotinamide D-ribonucleotide (competitive), ADP-D-ribose (noncompetitive), NAD+ (competitive)
6. nicotinate + 5-phospho-α-D-ribose 1-diphosphate + ATP + H2O => β-nicotinate D-ribonucleotide + diphosphate + ADP + phosphate (EC 6.3.4.21; NICOTINATEPRIBOSYLTRANS-RXN)
   enzyme: nicotinate phosphoribosyl transferase, gene not recorded
   enzyme: nicotinate phosphoribosyltransferase, gene not recorded; activated by ATP
   enzyme: nicotinate phosphoribosyltransferase [Escherichia coli], encoded by pncB (b0931); located in cytosol
   enzyme: nicotinate phosphoribosyl transferase [Saccharomyces cerevisiae], encoded by NPT1
7. β-nicotinate D-ribonucleotide + ATP + H+ => nicotinate adenine dinucleotide + diphosphate (EC 2.7.7.18; NICONUCADENYLYLTRAN-RXN)
   enzyme: nicotinamide mononucleotide adenylyltransferase [Homo sapiens], encoded by NMNAT3 (FKSG76), NMNAT2 (Q9BZQ4), NMNAT1 (Q9HAN9)
   enzyme: nicotinate mononucleotide adenylyltransferase, gene not recorded
   enzyme: nicotinate nucleotide adenylyltransferase [Saccharomyces cerevisiae], encoded by NMA2 (YGR010W)
   enzyme: nicotinate nucleotide adenylyltransferase [Saccharomyces cerevisiae], encoded by NMA1 (YLR328W); activated by Ni2+; inhibited by Hg2+
   enzyme: nicotinate-mononucleotide adenylyltransferase [Escherichia coli], encoded by nadD (b0639); cofactors: Mg2+; activated by K+; located in cytosol

Genes (17): nadE, NADSYN1, QNS1, nadN, NPY1, pnuE, amdA, pncA, PNC1, pncB, NPT1, NMNAT3, NMNAT2, NMA2, NMNAT1, NMA1, nadD
